Chaf1b (MGI:MGI:1314881)
GO-CAM causal activity model. Organism: Mus musculus.

Annotated activities:
- Chaf1b has protein binding; input Cnot6l [physical interaction: PMID 17452450]